Zinc
Morone americana, Comparative Toxicogenomics Database, MeSH D015032

Interactions in context:
- Zinc results in decreased activity of [GABRR1 protein binds to GABRG2 protein] (PMID 12106692)
